Kinase or kinase group: PKG/cGK group
Species: Homo sapiens
Database: Phospho.ELM

Substrates and sites (4):
- CFTR (CF transmembrane conductance regulator): S768; S737; S813; S660; S795; S700
- HMGN2 (high mobility group nucleosomal binding domain 2): S29
- PDE5A (phosphodiesterase 5A): S102
- VASP (vasodilator stimulated phosphoprotein): S239; T278; S157
